Nme3 (MGI:MGI:1930182)
Organism: Mus musculus
Type: Gene Ontology causal activity model

Other statements:
- Nme3 (located in mitochondrion) [high throughput direct assay: PMID 18614015]